Nickel
Jaculus orientalis, Comparative Toxicogenomics Database, MeSH D009532

Nickel results in decreased activity of protein:
- GPD1 (PMID 11952153)
